lissamine rhodamine B
Gallus gallus, Comparative Toxicogenomics Database, MeSH C022027

Effects on cell and tissue processes:
- 3-(5-(2,3-dichlorophenyl)-1H-tetrazol-1-yl)methylpyridine inhibits the reaction [[(3R)-((2,3-dihydro-5-methyl-3-((4-morpholinyl)methyl)pyrrolo-(1,2,3-de)-1,4-benzoxazin-6-yl)(1-naphthalenyl))methanone results in increased import into cell] which results in increased import of lissamine rhodamine B], in Embryo, Nonmammalian, Retina, Cells, Cultured (PMID 30838518)
- 3-(5-(2,3-dichlorophenyl)-1H-tetrazol-1-yl)methylpyridine inhibits the reaction [[[Adenosine Triphosphate co-treated with (3R)-((2,3-dihydro-5-methyl-3-((4-morpholinyl)methyl)pyrrolo-(1,2,3-de)-1,4-benzoxazin-6-yl)(1-naphthalenyl))methanone] results in increased import into cell] which results in increased import of lissamine rhodamine B], in Embryo, Nonmammalian, Retina, Cells, Cultured (PMID 30838518)
- [(3R)-((2,3-dihydro-5-methyl-3-((4-morpholinyl)methyl)pyrrolo-(1,2,3-de)-1,4-benzoxazin-6-yl)(1-naphthalenyl))methanone results in increased import into cell] which results in increased import of lissamine rhodamine B, in Embryo, Nonmammalian, Retina, Cells, Cultured (PMID 30838518)
- [[Adenosine Triphosphate co-treated with (3R)-((2,3-dihydro-5-methyl-3-((4-morpholinyl)methyl)pyrrolo-(1,2,3-de)-1,4-benzoxazin-6-yl)(1-naphthalenyl))methanone] results in increased import into cell] which results in increased import of lissamine rhodamine B, in Embryo, Nonmammalian, Retina, Cells, Cultured (PMID 30838518)
